Mechanism of CB-R-mediated antitumor activity in breast cancer cells
Future Aspects for Cannabinoids in Breast Cancer Therapy. Terézia Kisková, et al. Int J Mol Sci. 2019 Apr;20(7):1673. PMC6479799, F2

Mechanism of CB-R-mediated antitumor activity in breast cancer cells. By binding to CB1-R and CB2-R, CBs inhibit breast cancer cell proliferation through various mechanisms. They block cell cycle progression at the G1/S phase via CB1-R and at the G2/M phase via CB2-R activation. They induce breast cancer cell death via apoptosis, mediated by the activation of the transcription factor jun-D. In HER2-overexpressing breast cancer cells, they block cancer cell proliferation in culture and tumors by inhibiting Akt and ERK signaling. They also inhibit cell migration and angiogenesis via CB2-R. CB1-R activation inhibits the FAK/SRC/RhoA pathway leading to inhibition of cell migration. Cell migration blockade is also achieved by CB2-R activation through the inhibition of COX-2 and ERK signaling, which is important for triple-negative breast cancer. AC: adenylate cyclase; Akt: protein kinase B; CB-R: cannabinoid receptor; COX-2: cyclooxygenase-2; EMT: epithelial-mesenchymal transition; ERK: extracellular-signal-regulated kinase; FAK: focal adhesion kinase; GPR: G-protein coupled receptor; HER2: human epidermal growth factor receptor 2: MAPK: mitogen-activated protein kinase; mTOR: mammalian target of rapamycin; PI3K: Phosphoinositol-3-kinase; Raf: serine/threonine-protein kinase; RhoA: transforming protein RhoA; SRC: proto-oncogene tyrosine-protein kinase Src.

Automatic matches of the figure's words to Homo sapiens gene names (unchecked): GPR55, CBR1, CTNNB1, JUND, SRC, RHOA, MTOR
